Schematic illustration demonstrating signaling pathways involved in CCL2-mediated neuroprotection in rat primary neurons
Involvement of TRPC Channels in CCL2-Mediated Neuroprotection against Tat Toxicity. Honghong Yao, et al. J Neurosci. 2009 Feb 11;29(6):1657-1669. PMC2768421, F12

Schematic illustration demonstrating signaling pathways involved in CCL2-mediated neuroprotection in rat primary neurons. CCL2 binding to its cognate CCR2 receptor stimulates the PLC/IP3R pathway, which in turn activates TRPC channels, resulting in elevation of [Ca2+]i transients. [Ca2+]i elevation then results in activation of MEK/ERK pathways, leading to CREB activation and consequently neuronal survival. In addition to this, CCL2 binding to CCR2 can also activate another distinct pathway, PI3K/Akt/NF-κB, which can also lead to potentiation of neuronal survival.

Text mining of the figure suggests these Homo sapiens genes: CCL2, CCR2, HSPG2, PLCE1, PLCZ1, PLCB1, PLCB2, PLCB3, PLCB4, PLCD1, PLCD3, PLCD4, PLCG1, PLCG2, ITPR1, ITPR3, PIK3CA, PIK3CB, PIK3CD, PIK3CG, PIK3R3, PIK3R4, PIK3R5, PIK3R6, PIK3R1, PIK3R2, EPHB2, MAPK1, MAPK3, AKT1, AKT2, AKT3, NFKB1, CREB1, CREB3, CREB5, CREB3L1, CREB3L2, CREB3L3, CREB3L4, CREM, ATF1, ATF2
